Glycerol degradation via glycerol kinase pathway in Pseudomonas fluorescens (strain ATCC BAA-477 / NRRL B-23932 / Pf-5)

Class: Polyol metabolism

Sub-pathway: sn-glycerol 3-phosphate from glycerol
Step 1 of 1: Glycerol kinase, gene glpK (PFL_4868), UniProt Q4K734, EC 2.7.1.30
  glycerol + ATP = sn-glycerol 3-phosphate + ADP + H(+) [RHEA:21644]
  Regulation: Inhibited by fructose 1,6-bisphosphate (FBP).
  Evidence for the pathway: by sequence model
